Automatic matches of the figure's words to Homo sapiens gene names (unchecked): FOXO1, IL21, FH, CD40

Caption: Successful competition for antigen binding of dark zone GCBCs with are of sufficient affinity results in the generation of p-foxo1 through BCR mediated PI3K/Akt signaling (a) which promotes initial migration of these cells and “licenses” them to remain in the light zone. Additionally, BCR signaling may induce anti-apoptotic factors (b) which allow more time for the partly selected GCBCs to productively interact with cognate TFH cells. Upon such interaction, BCR and CD40 signaling synergistically lead to the expression of c-Myc and the activation of the mTORC1 pathway which induces the phosphorylation of S6, therefore fully engaging the process of positive selection (c). Positively selected LZ GCBCs migrate towards the DZ and their induced mTORC1-driven anabolic state readies them for intensive proliferation, which coincides with the acquisition of additional mutations catalyzed by AID. As c-Myc protein levels are diluted out with each cell division (d) DZ GCBCs need to be successful in binding to antigen in order to undergo another cycle of selection. Proliferating DZ GCBCs that fail to bind to antigen due to mutation-mediated reduced BCR affinity or function will undergo apoptosis.
Paper: Linking Signaling and Selection in the Germinal Center. Mark J. Shlomchik, et al. Immunol Rev. ;288(1):49-63. PMC6422174, F1
Pathway figure: Linking Signaling and Selection in the Germinal Center
